Pathways of lipid metabolism modulation in hepatic tissue by the Gl-2 extract of a Mexican strain of Ganoderma lucidum, under a high-cholesterol diet (HCD) given to C57BL/6 mice
Mexican Ganoderma Lucidum Extracts Decrease Lipogenesis Modulating Transcriptional Metabolic Networks and Gut Microbiota in C57BL/6 Mice Fed with a High-Cholesterol Diet. Sandra L. Romero-Córdoba, et al. Nutrients. 2021 Jan;13(1):38. PMC7823885, F3

Pathways of lipid metabolism modulation in hepatic tissue by the Gl-2 extract of a Mexican strain of Ganoderma lucidum, under a high-cholesterol diet (HCD) given to C57BL/6 mice. (A) Lipid metabolic network and genes modulated by Gl-2 extract consumption. (B) Schematic outline of PPAR activation pathway up-modulated by higher expression levels of MAPK family genes and AP-1. Green shaded boxes indicate significant down-modulation, while magenta shaded boxes indicate significant up-modulation of a gene in mice fed with a HCD and treated with Gl-2 extract versus mice fed with a HCD only. EETs: epoxyeicosatrienoic acids. ER: endoplasmic reticulum.

Text mining of the figure suggests these Homo sapiens genes: ATF3, HSPA1B, HSPA1A, DNAJB1, SIK1, ACSS2, ACLY, FASN, NSDHL, BTG2, ME1, EGR1, EGR2, ACACA, FDPS, FOS, ELOVL5, FOXA3, PFKFB3, MOXD1, ATIC, SRF, JUN, NR4A1
